4 reactions in ModelSEED biochemistry, ordered through shared intermediates.

1. O2 + L-Tyrosine + TETRA-H-BIOPTERIN => L-Dopa + 4alpha-hydroxy-5,6,7,8-tetrahydrobiopterin
  tyrosine 3-monooxygenase, rxn27400; EC 1.14.16.2
2. O2 + L-Dopa => H+ + 4-(L-Alanin-3-yl)-2-hydroxy-cis,cis-muconate 6-semialdehyde
  3,4-Dihydroxy-L-phenylalanine:oxygen 4,5-oxidoreductase (recyclizing), rxn01494; EC 1.13.11.-, 1.13.11.29
3. 4-(L-Alanin-3-yl)-2-hydroxy-cis,cis-muconate 6-semialdehyde => H2O + Betalamic acid
  R08837, rxn15815
4. O2 + L-Tyrosine + Tetrahydrobiopterin => L-Dopa + 4alpha-hydroxy-5,6,7,8-tetrahydrobiopterin
  unnamed reaction, rxn47244; EC 1.14.16.2

Name of this MetaCyc pathway: betalamic acid biosynthesis
Classes: Betalaine Alkaloid Biosynthesis; Alkaloid Biosynthesis; Nitrogen-Containing Secondary Compound Biosynthesis; Secondary Metabolite Biosynthesis
Contained in: superpathway of betalain biosynthesis